Possible Homo sapiens genes, matched automatically to the figure's text: WNT1, WNT2, WNT2B, WNT3, WNT3A, WNT4, WNT6, WNT7A, WNT7B, WNT8A, WNT8B, WNT9A, WNT9B, WNT10A, WNT10B, WNT11, WNT16, WNT5A, WNT5B, RPSA, LRP1, PTPRA, MVP, FZD1, FZD10, FZD2, FZD3, FZD4, FZD5, FZD6, FZD7, FZD8, FZD9, CTNNB1, GSK3A, GSK3B, CSNK1A1, APC, PROC, AXIN1, AXIN2, HNF4A

Caption: Schematic diagram showing the Wnt/β‐catenin signaling pathway. Without Wnt ligands, β‐catenin is degraded by a destruction complex composed of axin, APC, and GSK‐3β, preventing nuclear entry and gene transcription. When Wnt binds to the frizzled receptor and co‐receptor LRP5/6, the destruction complex is inhibited, allowing β‐catenin to accumulate, translocate to the nucleus, and activate Wnt target genes through interaction with TCF/LEF. These genes regulate essential processes such as cell proliferation and neuronal development. Dysregulation of this pathway is linked to diseases like cancer and Alzheimer's. APC, adenomatous polyposis coli; GSK‐3β, glycogen synthase kinase‐3β; LRP5/6, low‐density lipoprotein receptor‐related protein 5/6; TCF/LEF, T‐cell factor/lymphoid enhancer factor; Wnt, wingless‐related integration site. Biorender.com program
Paper: Polyphenols as Wnt/β‐catenin pathway modulators: A promising strategy in clinical neurodegeneration. Biswajit Kumar Utpal, et al. Animal Model Exp Med. 2025 Feb;8(2). PMC11871115, F6
Pathway figure: Schematic diagram showing the Wnt/B‐catenin signaling pathway
